MIR106B (Homo sapiens): relations recorded in Comparative Toxicogenomics Database
Gene-to-gene relations here were derived automatically, often by joining two papers through a shared chemical. They need not mean that one gene acts on the other.

MIR106B changes the state of CASP3 [PMID 32048402]; CASP9 [PMID 32048402]; NFKBIA [PMID 32048402]; RELA [PMID 32048402].
MIR106B controls expression of CDKN1A [PMID 26559563]; CTNNB1 [PMID 32048402]; IL1B [PMID 32048402]; IL6 [PMID 32048402]; TNF [PMID 32048402]; WNT3A [PMID 32048402]; WNT5A [PMID 32048402].
MIR106B has its expression controlled by APP.
MIR106B is affected by 17beta-estradiol [PMID 34318539]; 2,3,7,8-tetrachlorodibenzodioxine [PMID 30096437]; PhIP [PMID 24877718]; amphotericin B [PMID 28534445]; arsenite(3-) [PMID 22728250]; bisphenol A [PMID 20417706]; doxorubicin [PMID 26842497]; formaldehyde [PMID 21147603]; hydrogen peroxide [PMID 26339600]; hydroquinone [PMID 28733890]; lead(0) [PMID 35367965]; mono(2-ethylhexyl) phthalate [PMID 30481674]; progesterone [PMID 22950660]; sodium arsenite [PMID 28972549]; trichostatin A [PMID 26559563]; valproic acid [PMID 29154799].